C1b-C2b:*-*:C1b+C1c-C2b+C1c; C1b-C2b:*-*:C1b+C2b-C2b+C2c; C1x-C2x:*-*:C1y+C2x-C2y+C2x; C1y-C2y:*-*:C1x+C1y+C1y-C2x+C1y+C1y; C2b-C2c:*-C2a:C1b+C2c-C2b+C1c; C2c-C1c:*-*:C1a+C1a+C2b-C1a+C1a+C2c
KEGG reaction class RC01890 (atom-type changes at the reaction centre, the different atoms and the matched atoms)

Substrate-product pairs
Desmosterol / Ergosta-5,7,22,24(28)-tetraen-3beta-ol

Reactions
Desmosterol + S-Adenosyl-L-methionine <=> Ergosta-5,7,22,24(28)-tetraen-3beta-ol + S-Adenosyl-L-homocysteine (R04763)
